Pathway: enterobacterial common antigen biosynthesis
Organism: Escherichia coli O157:H7

Class: Bacterial outer membrane biogenesis

Member: Undecaprenyl-phosphate alpha-N-acetylglucosaminyl 1-phosphate transferase, gene wecA (Z5295), UniProt Q8XAS7, EC 2.7.8.33
  di-trans,octa-cis-undecaprenyl phosphate + UDP-N-acetyl-alpha-D-glucosamine = N-acetyl-alpha-D-glucosaminyl-di-trans,octa-cis-undecaprenyl diphosphate + UMP [RHEA:28090]
  Cofactors: Mg(2+), Mn(2+)
  Location: Cell inner membrane; Multi-pass membrane protein
  Function: Catalyzes the transfer of the GlcNAc-1-phosphate moiety from UDP-GlcNAc onto the carrier lipid undecaprenyl phosphate (C55-P), yielding GlcNAc-pyrophosphoryl-undecaprenyl (GlcNAc-PP-C55).
  Evidence for the pathway: by sequence model
Member: UDP-N-acetylglucosamine 2-epimerase, gene wecB (Z5297), UniProt Q8XAR8, EC 5.1.3.14
  UDP-N-acetyl-alpha-D-glucosamine = UDP-N-acetyl-alpha-D-mannosamine [RHEA:17213]
  Location: Cytoplasm
  Function: Catalyzes the reversible epimerization at C-2 of UDP-N-acetylglucosamine (UDP-GlcNAc) and thereby provides bacteria with UDP-N-acetylmannosamine (UDP-ManNAc), the activated donor of ManNAc residues.
  Evidence for the pathway: by sequence model
Member: UDP-N-acetyl-D-mannosamine dehydrogenase, gene wecC (Z5298), UniProt P67066, EC 1.1.1.336
  UDP-N-acetyl-alpha-D-mannosamine + 2 NAD(+) + H2O = UDP-N-acetyl-alpha-D-mannosaminouronate + 2 NADH + 3 H(+) [RHEA:25780]
  Function: Catalyzes the four-electron oxidation of UDP-N-acetyl-D-mannosamine (UDP-ManNAc), reducing NAD(+) and releasing UDP-N-acetylmannosaminuronic acid (UDP-ManNAcA).
  Evidence for the pathway: by sequence model
Member: TDP-N-acetylfucosamine:lipid II N-acetylfucosaminyltransferase, gene wecF (Z5304), UniProt Q8XAQ8, EC 2.4.1.325
  beta-D-ManNAcA-(1->4)-alpha-D-GlcNAc-di-trans,octa-cis-undecaprenyl diphosphate + dTDP-4-acetamido-4,6-dideoxy-alpha-D-galactose = alpha-D-FucNAc4-(1->4)-beta-D-ManNAcA-(1->4)-D-GlcNAc-undecaprenyl diphosphate + dTDP + H(+) [RHEA:28759]
  Location: Cell inner membrane; Peripheral membrane protein
  Evidence for the pathway: by sequence model
Member: UDP-N-acetyl-D-mannosaminuronic acid transferase, gene wecG (Z5306), UniProt Q8XAQ3, EC 2.4.1.180
  UDP-N-acetyl-alpha-D-mannosaminouronate + N-acetyl-alpha-D-glucosaminyl-di-trans,octa-cis-undecaprenyl diphosphate = beta-D-ManNAcA-(1->4)-alpha-D-GlcNAc-di-trans,octa-cis-undecaprenyl diphosphate + UDP + H(+) [RHEA:28366]
  Evidence for the pathway: by sequence model
Member: Probable ECA polymerase, gene wzyE (Z5305), UniProt Q8XAQ5
  Location: Cell inner membrane; Multi-pass membrane protein
  Function: Probably involved in the polymerization of enterobacterial common antigen (ECA) trisaccharide repeat units.
  Evidence for the pathway: by sequence model
Member: ECA polysaccharide chain length modulation protein, gene wzzE (Z5296), UniProt P0AG01
  Location: Cell inner membrane; Multi-pass membrane protein
  Function: Modulates the polysaccharide chain length of enterobacterial common antigen (ECA).
  Evidence for the pathway: by sequence model
